Reactions and enzymes of one metabolic pathway
- no enzyme assigned; 2-alkenal reductase [NAD(P)+] (EC 1.3.1.74) [Homo sapiens PTGR1; Mus musculus Ptgr1; Arabidopsis thaliana AER, P2]: H+ + coniferaldehyde + NADPH = dihydroconiferyl aldehyde + NADP+
   note: natural substrates
   ids: MetaCyc RXN-10709; SABIO-RK 15951
- no enzyme assigned: H+ + dihydroconiferyl aldehyde + NADPH = dihydroconiferyl alcohol + NADP+
   note: natural substrates
   ids: MetaCyc RXN-10710
Gene names in square brackets are Swiss-Prot proteins with that EC number.

Pathway: dihydroconiferyl alcohol biosynthesis (MetaCyc pathway; reactions matched in BKMS-react)